# ERN1 (endoplasmic reticulum to nucleus signaling 1)

Organism: Homo sapiens
Source: iPTMnet

Substrates (phosphorylation sites) (1):
- ERN1 (endoplasmic reticulum to nucleus signaling 1): S724 (neXtProt); PMID 21317875
